Organism: Lactococcus lactis subsp. cremoris (strain SK11)

Member: Thymidylate synthase, gene thyA (LACR_1631), UniProt Q02Y43, EC 2.1.1.45
  dUMP + (6R)-5,10-methylene-5,6,7,8-tetrahydrofolate = 7,8-dihydrofolate + dTMP [RHEA:12104]
  Location: Cytoplasm
  Evidence for the pathway: by sequence model

Pathway: dTTP biosynthesis (pyrimidine metabolism) in Lactococcus lactis subsp. cremoris (strain SK11).
